# Diphosphomevalonate decarboxylase (MVD1, YNR043W, UniProt P32377); also called Ergosterol biosynthesis protein 19, Mevalonate pyrophosphate decarboxylase, Mevalonate-5-diphosphate decarboxylase, MDD, MDDase

Organism: Saccharomyces cerevisiae S288C
EC: 4.1.1.33
General function: Involved in ATP binding
Specific function: ATP + (R)-5-diphosphomevalonate = ADP + phosphate + isopentenyl diphosphate + CO(2)

## Pathways
Cholesterol biosynthesis and metabolism CE(10:0) (PW002545); Cholesterol biosynthesis and metabolism CE(12:0) (PW002548); Cholesterol biosynthesis and metabolism CE(14:0) (PW002544); Cholesterol biosynthesis and metabolism CE(16:0) (PW002550); Cholesterol biosynthesis and metabolism CE(18:0) (PW002551); Terpenoid backbone biosynthesis (ec00900)

## Reactions
Adenosine triphosphate + 5-Diphosphomevalonic acid => ADP + phosphate + Isopentenyl pyrophosphate + Carbon dioxide
5-Diphosphomevalonic acid + Adenosine triphosphate => phosphate + Carbon dioxide + Isopentenyl pyrophosphate + ADP

## Metabolites
Adenosine triphosphate; Isopentenyl pyrophosphate; 5-Diphosphomevalonic acid; phosphate; Carbon dioxide; ADP

## Gene Ontology
Function: catalytic activity; kinase activity; transferase activity; transferase activity, transferring phosphorus-containing groups; lyase activity; carbon-carbon lyase activity; carboxy-lyase activity; diphosphomevalonate decarboxylase activity; binding; nucleoside binding; purine nucleoside binding; adenyl nucleotide binding; adenyl ribonucleotide binding; ATP binding
Process: phosphorus metabolic process; metabolic process; phosphate metabolic process; phosphorylation; lipid metabolic process; cellular lipid metabolic process; isoprenoid metabolic process; isoprenoid biosynthetic process; cellular metabolic process; primary metabolic process

## References
PMID 8626466, PMID 9244250, PMID 9169873, PMID 17322287, PMID 1740455, PMID 14562106, PMID 18407956, PMID 11698677